Complex: Collagen type I trimer
Organism: Bos taurus
Complex Portal accession: CPX-3101
Also called: Type I collagen
Assembly: Heterotrimer

Form the fibrils of tendon, ligaments and bones, also present in skin. In bones the fibrils are mineralized with calcium hydroxyapatite.

Properties: Triple-helices consisting of about 1000 amino acids per chain forming a coiled coil structure. Each polypeptide forms a left-handed helix in which every third residue, glycine, comes into the center of the superhelix. Propeptides (telopeptides) at both ends of the molecular precursor undergo highly complex fibrillogenesis.

Gene Ontology: extracellular matrix structural constituent (GO:0005201); collagen type I trimer (GO:0005584); collagen fibril organization (GO:0030199)

Components:
1. COL1A1 (Collagen alpha-1(I) chain, UniProt P02453), 2 copies
2. COL1A2 (Collagen alpha-2(I) chain, UniProt P02465), 1 copy

Evidence: biological system reconstruction evidence based on orthology evidence used in manual assertion (ECO:0005544)
References: PMID 1916105, PMID 17876790